EC 1.1.1.110: aromatic 2-oxoacid reductase

Reaction catalysed:
- (R)-3-phenyllactate + NAD(+) = 3-phenylpyruvate + NADH + H(+)
- (2R)-2-hydroxy-3-(4-hydroxyphenyl)propanoate + NAD(+) = 3-(4-hydroxyphenyl)pyruvate + NADH + H(+)
- 3-(indol-3-yl)lactate + NAD(+) = indole-3-pyruvate + NADH + H(+)
Other names: (R)-4-hydroxyphenyllactate dehydrogenase; (R)-aromatic lactate dehydrogenase; indole-3-lactate dehydrogenase; indolelactate dehydrogenase
Comments:
- The enzymes from anaerobic bacteria such as Clostridium sporogenes participate in the fermentation pathways of L-phenylalanine, L-tyrosine and L-tryptophan.
- The enzyme from the yeast Candida maltosa has similar activity, but, unlike the bacterial enzyme, requires Mn(2+) and can also use NADPH with lower activity.
- Formerly EC 1.1.1.222.
Class: Oxidoreductases (EC 1.-.-.-) > Acting on the CH-OH group of donors (EC 1.1.-.-) > With NAD(+) or NADP(+) as acceptor (EC 1.1.1.-)
Rhea reactions: (2R)-2-hydroxy-3-(4-hydroxyphenyl)propanoate + NAD(+) = 3-(4-hydroxyphenyl)pyruvate + NADH + H(+) (RHEA:10780); 3-(indol-3-yl)lactate + NAD(+) = indole-3-pyruvate + NADH + H(+) (RHEA:20133); (R)-3-phenyllactate + NAD(+) = 3-phenylpyruvate + NADH + H(+) (RHEA:38351)
Pathways recorded on its proteins:
- Amino-acid degradation (2)
- Amino-acid degradation; L-phenylalanine degradation (1)

Swiss-Prot proteins (3 in 3 organisms):
- Atropa belladonna (Belladonna) (Deadly nightshade): PPAR (A0A3S8UWA2)
- Clostridium sporogenes (strain ATCC 15579): fldH (J7SHB8)
- Clostridium sporogenes (strain ATCC 7955 / DSM 767 / NBRC 16411 / NCIMB 8053 / NCTC 8594 / PA 3679): fldH (G9EZR6)
